Sterol biosynthetic pathway of Leishmania spp
Dynamics of sterol synthesis during development of Leishmania spp. parasites to their virulent form. Chaoqun Yao, et al. Parasit Vectors. 2016;9:200. PMC4830053, Fig. 3

Sterol biosynthetic pathway of Leishmania spp. Sterols identified in the current study are labeled in red. Enzymes involved in each step of reaction are: 1, Lanosterol 14-α-demethylase; 2, C-14 sterol reductase; 3, C-5 sterol desaturase; 4, NAD(p)-dependent steroid dehydrogenase-like protein; 5 & 6, unknown; 7, Sterol 24-c-methyltransferase; 8, C-8 sterol isomerase-like protein; 9, Lathosterol oxidase-like protein; 10, Cytochrome p450-like protein; 11, Sterol C-24 reductase; 12, Hydroxysteroid dehydrogenase/isomerase

Text mining of the figure suggests these Homo sapiens genes: LYST, TCFL5
